yteA
Bacillus subtilis 168, DBTBS 4.1

Genes
Genes Synonyms Direction Genome position Function COG ID
yteA yzwB + 3154007..3154726 COG1734T

Operon evidence: Genome analysis; upstream and downstream gene are on the opposite strand
Reference: Lapidus A, et al. (1997), Genbank AF008220

Promoters

Binding factor Regulation Location Absolute position Binding seq.(cis-element) Experimental evidence
SigG Promoter -38:+32 3153940..3154009 TTATGAAAGTTCTCAGGCGATCTGTTCATACTAAAGGTATGCATCACAGAGAAACGAGGCGATCACATTG Wang S, et al. (2006): AR, Race-PCR

Terminator

Terminator sequence Absolute position Position from stop codon Free energy [kcal/mol] Downstream of
TTGAACCCCCAATTATTGGGGGTTCTTTTCCGTTTTC
     >>>>>>>   <<<<<<<
3154728..3154744
2..18
-12.9
yteA
